Causal activity model. Organism: Homo sapiens.

1. serine-type endopeptidase activity, enabled by GZMB [PMID 31953257, PMID 9852092]
   input: CASP7 [PMID 9852092]
   occurs in: cytoplasm (part of hepatocyte) [GO_REF:0000024]
   part of: protein maturation (part of granzyme-mediated programmed cell death signaling pathway (part of defense response to bacterium)) [PMID 9852092]
   directly positively regulates (+) step 2 (PRF1 wide pore channel activity) [PMID 31953257, PMID 9852092]
2. wide pore channel activity, enabled by PRF1 [PMID 20889983]
   input: CASP7 [GO_REF:0000024]
   occurs in: membrane (part of hepatocyte) [PMID 20889983]
   part of: protein secretion [GO_REF:0000024]
   directly positively regulates (+) step 3 (CASP7 cysteine-type endopeptidase activity) [PMID 20889983]
3. cysteine-type endopeptidase activity, enabled by CASP7 [PMID 21157428]
   input: SMPD1 [PMID 21157428]
   occurs in: extracellular region (part of hepatocyte) [PMID 21157428]
   part of: protein maturation [PMID 21157428]
   directly positively regulates (+) step 4 (SMPD1 acid sphingomyelin phosphodiesterase activity) [PMID 21157428]
4. acid sphingomyelin phosphodiesterase activity, enabled by SMPD1 [PMID 17303575]
   occurs in: extracellular region (part of hepatocyte) [PMID 16787399, PMID 27659707]
   output: N-acylsphingosine [PMID 17303575]
   part of: ceramide biosynthetic process (part of plasma membrane repair) [PMID 17303575]
5. wide pore channel activity, enabled by PRF1 [PMID 20889983]
   occurs in: membrane (part of hepatocyte) [PMID 20889983]
   part of: granzyme-mediated programmed cell death signaling pathway [GO_REF:0000024]
   small-molecule inhibitor (-): N-acylsphingosine

Gene products: CASP7, GZMB, PRF1, SMPD1

Model: CASP7 activates SMPD1 to repair perforin pores in hepatocytes (Human)